MNXR189943: N-Acylsphingosine Galactosyltransferase

Reaction: UDP (MNXM1102128) + Galactocerebroside (homo sapiens) (MNXM1103989) = Ceramide (homo sapiens) (MNXM1103817) + UDP-alpha-D-galactose (MNXM1104754)
Not balanced or not checked.
Compounds:
- UDP (MNXM1102128; chebi:58223), C9H11N2O12P2, charge -3, SMILES O=C1C=CN([C@@H]2O[C@H](COP(=O)([O-])OP(=O)([O-])[O-])[C@@H](O)[C@H]2O)C(=O)N1
- Galactocerebroside (homo sapiens) (MNXM1103989; biggM:galside_hs), C25H46NO8*, charge 0, SMILES [*]C(=O)N[C@@H](CO[C@@H]1O[C@H](CO)[C@H](O)[C@H](O)[C@H]1O)[C@H](O)/C=C/CCCCCCCCCCCCC
- Ceramide (homo sapiens) (MNXM1103817; biggM:crm_hs), C19H36NO3*, charge 0, SMILES [*]C(=O)N[C@@H](CO)[C@H](O)/C=C/CCCCCCCCCCCCC
- UDP-alpha-D-galactose (MNXM1104754; chebi:66914), C15H22N2O17P2, charge -2, SMILES O=C1C=CN([C@@H]2O[C@H](COP(=O)([O-])OP(=O)([O-])O[C@H]3O[C@H](CO)[C@H](O)[C@H](O)[C@H]3O)[C@@H](O)[C@H]2O)C(=O)N1

The same reaction in each source database:
- BiGG RE2677C_1 (N-Acylsphingosine Galactosyltransferase): H+ + UDP C9H11N2O12P2 + Galactocerebroside (homo sapiens) = UDPgalactose + Ceramide (homo sapiens)
- BiGG RE2677E_1 (N-Acylsphingosine Galactosyltransferase): H+ + UDP C9H11N2O12P2 + Galactocerebroside (homo sapiens) = UDPgalactose + Ceramide (homo sapiens)
- BiGG RE2677G_1 (N-Acylsphingosine Galactosyltransferase): H+ + Galactocerebroside (homo sapiens) + UDP C9H11N2O12P2 = UDPgalactose + Ceramide (homo sapiens)
- BiGG RE2677N_1 (N-Acylsphingosine Galactosyltransferase): H+ + UDP C9H11N2O12P2 + Galactocerebroside (homo sapiens) = UDPgalactose + Ceramide (homo sapiens)
- BiGG RE2677R_1 (N-Acylsphingosine Galactosyltransferase): H+ + UDP C9H11N2O12P2 + Galactocerebroside (homo sapiens) = Ceramide (homo sapiens) + UDPgalactose
